# trandolapril
Type: chemical
Organism: Homo sapiens
Identifier: CHEBI:9649

Targets:
- trandolapril (chemical) down-regulates the activity of ACE by chemical inhibition. PMID 7527095